Automatic matches of the figure's words to Homo sapiens gene names (unchecked): COP1, MYB, CSNK2A1

Caption: Schematic overview of the proposed model for photoperiod-induced β-carotene accumulation in the endocarp of XIS cucumber fruit. Arrows represent activation while T-bars represent repression. The gene names were the same as described in the main text. The question mark (?) denotes unknown molecular mechanisms involved between light signaling genes, carbohydrate-related genes, and putative carotenoid pathway genes.
Paper: Transcriptomic and Physiological Analyses Reveal Potential Genes Involved in Photoperiod-Regulated β-Carotene Accumulation Mechanisms in the Endocarp of Cucumber (Cucumis sativus L.) Fruit. Hesbon Ochieng Obel, et al. Int J Mol Sci. 2022 Oct;23(20):12650. PMC9604348, F10
Pathway figure: Transcriptomic and Physiological Analyses Reveal Potential Genes Involved in Photoperiod-Regulated Beta-Carotene Accumulation Mechanisms in the Endocarp of Cucumber (Cucumis sativus L.) Fruit
